Pictilisib (USAN/INN)
KEGG drug D10189
Also called: Pictrelisib

Properties
Formula: C23H27N7O3S2
Exact mass: 513.1617
Mol weight: 513.64

Efficacy
Antineoplastic, Phosphatidylinositol 3-kinase inhibitor

Targets
PIK3C

Pathways of the targets
PI3K-Akt signaling pathway (hsa04151)
Pathways in cancer (hsa05200)

Class
Antineoplastic
DG03139  PI3K inhibitor

Classification
Drug groups > Antineoplastic > DG03139  PI3K inhibitor
Target-based classification of drugs > Enzymes > Transferases (EC2) > Phosphotransferase > PIK3C

Cross-references
CAS: 957054-30-7
PubChem: 135626907
ChEBI: 65326
PDB-CCD: GD9[PDBj]
LigandBox: D10189
